Clic5 (MGI:MGI:1917912)
GO-CAM causal activity model. Organism: Mus musculus.

Annotated activities:
- Clic5 acts causally upstream of or within sensory perception of sound [mutant phenotype: PMID 17021174]
- Clic5 acts causally upstream of or within intracellular protein localization (occurs in inner ear; occurs in auditory hair cell; primary input Rdx) [mutant phenotype: PMID 17021174]
- Clic5 acts causally upstream of or within auditory receptor cell stereocilium organization (occurs in inner ear; occurs in vestibular hair cell) [mutant phenotype: PMID 17021174]
- Clic5 acts causally upstream of or within diet induced thermogenesis [mutant phenotype: PMID 20357015]
- Clic5 acts causally upstream of or within response to dietary excess [mutant phenotype: PMID 20357015]
- Clic5 acts causally upstream of or within auditory receptor cell stereocilium organization (occurs in inner ear; occurs in auditory hair cell) [mutant phenotype: PMID 17021174]
- Clic5 acts causally upstream of or within neuromuscular process controlling balance [mutant phenotype: PMID 17021174]
- Clic5 acts causally upstream of or within intracellular protein localization (occurs in vestibular hair cell; occurs in inner ear; primary input Rdx) [mutant phenotype: PMID 17021174]
Other statements:
- Clic5 (located in stereocilium (part of inner ear; part of auditory hair cell)) [direct assay: PMID 17021174]
- Clic5 (located in stereocilium (part of vestibular hair cell; part of inner ear)) [direct assay: PMID 17021174]
- Clic5 (located in stereocilium bundle) [sequence orthology: GO_REF:0000008]